L-Nδ-acetylornithine biosynthesis

Organisms with evidence: Arabidopsis thaliana
Source: PlantCyc 17.0

Reactions in order:
1. L-glutamate + ATP => γ-L-glutamyl 5-phosphate + ADP (EC 2.7.2.11; GLUTKIN-RXN)
   no enzyme is linked to this step in the database
2. γ-L-glutamyl 5-phosphate + NADPH + H+ => L-glutamate 5-semialdehyde + phosphate + NADP+ (EC 1.2.1.41; GLUTSEMIALDEHYDROG-RXN)
   enzyme: glutamate-5-semialdehyde dehydrogenase [Vigna aconitifolia], encoded by G-5881; inhibited by L-proline (competitive), ADP (competitive); evidence: PMID 1384052, 7657626, 9351242, 15032841. Note: The mothbean delta1-pyrroline-5-carboxylate synthetase (P5CS) has both gamma-glutamyl kinase and glutamic-gamma-semialdehyde dehydrogenase activities. The two enzymatic domains correspond to the ProB and ProA proteins of E. coli. The gamma-glutamyl kinase activity of the mothbean P5CS is 50% inhibited by 6 mM proline. The E.coli gamma-glutamyl kinase (ProB) is 30 times more sensitive to proline feedback regulation, which showed a 50% inhibition at 0.2 mM proline. A point mutation that changed the residue 129 of the mothbean P5CS from alanine to phenylalanine significantly reduced the proline feedback inhibition. There are two P5CS genes in the Arabidopsis genome. Both genes are induced by drought, salt and ABA. The two genes are however differentially regulated at tissue level. The AtP5CS1 gene is expressed in non-dividing mature tissues, whereas, the AtP5CS2 gene is mainly expressed in dividing tissues. There are two P5CS genes in Medicago. Measurement of transcripts level of the two genes under normal and salt-stressed conditions indicated that P5CS1 is the housekeeping isoform and that P5CS2 is a stress-specific isoform.
   enzyme: glutamate-5-semialdehyde dehydrogenase [Arabidopsis thaliana], encoded by P5CS1 (AT2G39800); evidence: PMID 1384052, 7657626, 9351242, 15032841. Note: The mothbean delta1-pyrroline-5-carboxylate synthetase (P5CS) has both gamma-glutamyl kinase and glutamic-gamma-semialdehyde dehydrogenase activities. The two enzymatic domains correspond to the ProB and ProA proteins of Escherichia coli. The gamma-glutamyl kinase activity of the mothbean P5CS is 50% inhibited by 6 mM proline. The E.coli gamma-glutamyl kinase (ProB) is 30 times more sensitive to proline feedback regulation, which showed a 50% inhibition at 0.2 mM proline. A point mutation that changed the residue 129 of the mothbean P5CS from alanine to phenylalanine significantly reduced the proline feedback inhibition. There are two P5CS genes in the Arabidopsis genome. Both genes are induced by drought, salt and ABA. The two genes are however differentially regulated at tissue level. The AtP5CS1 gene is expressed in non-dividing mature tissues, whereas, the AtP5CS2 gene is mainly expressed in dividing tissues. There are two P5CS genes in Medicago. Measurement of transcripts level of the two genes under normal and salt-stressed conditions indicated that P5CS1 is the housekeeping isoform and that P5CS2 is a stress-specific isoform.
3. an electron-transfer quinone + L-proline [in] => an electron-transfer quinol + H+ [in] + (S)-1-pyrroline-5-carboxylate [in] (EC 1.5.5.2; RXN-14903)
   enzyme: proline dehydrogenase [Arabidopsis thaliana], encoded by AT3G30775; evidence: PMID 8776899. Note: The gene expression was repressed under dehydrated conditions, whereas induced after the plant was rehydrated.
   enzyme: proline dehydrogenase [Arabidopsis thaliana], encoded by AT5G38710; evidence: PMID 20403182. Note: Arabidopsis has two functional genes encoding proline dehydrogenase - POX1 and POX2. The two proteins have non-redundant, although partially overlapping physiological functions. Proline dehydrogenase 1 appears to be the dominant isoform under most conditions and in most tissues, while proline dehydrogenase 2 is specifically upregulated during salt stress (when POX1 is repressed). proline dehydrogenase 2 is expressed in the vascular tissue and in the abscission zone of petals, sepals, stamina, pistils and siliques. It is Down-regulated by high succrose and up-regulated by L-proline and drought. When expressed in yeast the protein rescued the Pro metabolism defect of a Δput1 mutant strain.
4. H+ + H2O + (S)-1-pyrroline-5-carboxylate <=> L-glutamate 5-semialdehyde (SPONTPRO-RXN; spontaneous)
5. L-glutamate + L-glutamate 5-semialdehyde <=> L-ornithine + 2-oxoglutarate (EC 2.6.1.13; ORNITHINE-GLU-AMINOTRANSFERASE-RXN)
   no enzyme is linked to this step in the database
   follows step 2
6. H2O + L-arginine <=> urea + L-ornithine (EC 3.5.3.1; ARGINASE-RXN)
   enzyme: arginase [Arabidopsis thaliana], encoded by ARGAH2 (AT4G08870); located in chloroplast; evidence: PMID 28716421. Note: Arabidopsis genome has two copies of arginase, ARGAH1 and ARGAH2. Co-transformation of ARGAH1 or ARGAH2 with the Arabidopsis arginine decarboxylase ACD2 was able to complement a yeast putrescine mutant. Further more, agmatinase activity at low substrate concentration was detected in ARGAH2 in an in vitro enzyme assay. Both ARGAH2 and ACD2 were shown to locate in the chloroplast. The two genes were co-expressed under stress conditions such as drought, oxidative stress, wounding, and methyl jasmonate treatments.
   enzyme: arginase [Solanum lycopersicum], encoded by ARG1; evidence: PMID 15322128. Note: A cDNA clone was isolated from wound induced or jasmonic acid treated Solanum lycopersicum plants. The cDNA was recombinantly expressed in the mutant plant, purified and functionally characterized. The enzyme catalyzes the conversion of L-arginine to L-ornithine and is inhibited by NG-hydroxy-L-arginine. The gene named LeARG shares higher identity with agmatinase than with arginase of vertebrates and other organisms. LeARG is expressed in all the tissues of the plant and it may be involved in L-arginine homeostasis.
   enzyme: arginase [Solanum lycopersicum], encoded by ARG2; evidence: PMID 15322128. Note: A cDNA clone was isolated from wound induced and jasmonic acid treated Solanum lycopersicum plants. The cDNA encodes an arginase, that is strongly elicited by the MeJA. The enzyme catalyzes the conversion of L-arginine to L-ornithine. They are produced in high levels in reproductive tissues and during immature fruit development. The arginase activity is important for the induction of polyamines that promote fruit development.
   enzyme: arginase [Arabidopsis thaliana], encoded by ARGAH1 (AT4G08900); evidence: PMID 7770544. Note: A Arabidopsis thaliana cDNA clone was recovered by complementation of an arginase deficient yeast mutant. The isolates of the complemented mutant produced urea in the presence of L-arginine, indicating that the ariginase was present. This enzyme catalyzes the conversion of arginine to ornithine and it occurs as a single copy in the Arabidopsis thaliana genome.
7. acetyl-CoA + L-ornithine => N5-acetyl-L-ornithine + coenzyme A + H+ (EC 2.3.1; RXN-12667)
   enzyme: ornithine Nδ-acetyltransferase [Arabidopsis thaliana], encoded by AT2G39030; evidence: PMID 21917546. Note: NATA1 is an ornithine Nδ-acetyltransferase based on the phenotype of nata1-1 mutants. They are unable to produce L-Nδ-acetylornithine, however, this activity is returned if NATA1 is over-expressed in the mutant background. Furthermore, expression of NATA1 also leads to the production of L-Nδ-acetylornithine in Nicotiana benthamiana. NATA1 transcripts levels are elevated more than 20-fold 1.5 hours after treatment with the volatile phytohormone methyl jasmonate (MeJA). Within several days after the treatment, NATA1 levels fell to their initial levels. Accumulation of L-Nδ-acetylornithine appears to follow these changes in transcript level. NATA1 transcript levels also increase in response to the phloem-feeding green peach aphid Myzus persicae. L-Nδ-acetylornithine, which can be detected in Arabidopsis phloem exudates, decreases the reproduction of this pest, suggesting that it may serve as a defense compound against this herbivorous insect. However, although increases in NATA1 expression and L-Nδ-acetylornithine levels are triggered by the feeding of two lepidopteran herbivores, Pieris rapae (white cabbage butterfly) and Plutella xylostella (diamondback moth), nata1-1 mutants do not cause altered growth of their caterpillars.
   follows step 5

Genes (9): G-5881, P5CS1, AT3G30775, AT5G38710, ARGAH2, ARG1, ARG2, ARGAH1, AT2G39030

Identifier: PWY-6922
Pathway class: L-Ornithine Biosynthesis
Expected taxonomic range: Fungi; Metazoa; Viridiplantae
References: PMID 21917546

Summary:
General Background Plants produce a number of non-standard amino acids that are not incorporated into proteins, including L-Nδ-acetylornithine [PMID 11354600, 12720365, 21917546]. Although some of these amino acids participate in primary metabolism, others may play a role in plant defense by directly causing harm to the attacking pathogen or herbivore or by making nitrogen less available to it (see refs in [PMID 21917546]). Elevated levels of L-Nδ-acetylornithine are produced in response to attack by several different insects, as well as the volatile phytohormone methyl jasmonate (MeJA) in Arabidopsis, and this compound can be detected in phloem exudates. L-Nδ-acetylornithine appears to act as a defense compound against phloem-feeding herbivores in Arabidopsis thaliana col where its effects may be both direct and indirect [PMID 21917546]. L-Nδ-acetylornithine has been detected in a number of different plants, including 25 ecotypes of Arabidopsis thaliana col. Within its larger taxonomic family, the Brassicaceae, this compound was also detected in Arabidopsis shokei, Arabidopsis suecica, Capsella rubella and Boechera stricta but it was not found in at least nine other related species that were tested including Brassica oleracea, Camelina sativa, and Thellungiella salsuginea [PMID 21917546]. However, L-Nδ-acetylornithine has been reported to exist in a number of other non-Brassicaceae plant species including Corydalis ochotensis, Asplenium nidus, Bistorta bistortoides and in the seeds of legumes such as Medicago truncatula, but its presence in other species, including several grasses, remains controversial [PMID 11809451, 21917546]. Outside of plants, L-Nδ-acetylornithine has been detected in mushrooms and in sea cucumber, but it is unclear how this non-standard amino acid is produced in these organisms. About This Pathway L-Nδ-acetylornithine can be produced from at least three different amino acids, namely, proline, arginine, and glutamate, based on radiotracer studies. It is likely that these are first transformed into the non-standard amino acid L-ornithine before they are acetylated by NATA1 [PMID 21917546]. Up-regulation of the flux through this pathway in Arabidopsis thaliana col appears to be regulated, at least in part, through changes in NATA1 transcript levels since stimuli such as MeJA and insect herbivory appear to cause increased levels of NATA1 expression followed by increased levels of L-Nδ-acetylornithine. There is evidence that L-Nδ-acetylornithine must also be broken down in Arabidopsis, but the catabolic pathway has not been uncovered to date [PMID 21917546].
